One subsystem of iND750, a genome-scale metabolic model of Saccharomyces cerevisiae S288C: 76 reactions and 24 genes.

1. Adenylate kinase, EC 2.7.4.3
   AMP + ATP <-> 2 ADP  (cytosol)
   Genes: ADK1 [YDR226W]

2. Adenylate kinase  mitochondrial, EC 2.7.4.3
   AMP + ATP <-> 2 ADP  (mitochondria)
   Genes: ADK2 [YER170W]

3. Adentylate kinase (GTP), EC 2.7.4.10, 2.7.4.4
   AMP + GTP <-> ADP + GDP  (cytosol)
   Genes: ADK1 [YDR226W]

4. Adentylate kinase  GTP, EC 2.7.4.10, 2.7.4.4
   AMP + GTP <-> ADP + GDP  (mitochondria)
   Genes: ADK2 [YER170W]

5. Adentylate kinase  ITP   mitochondrial
   AMP + ITP <-> ADP + IDP  (mitochondria)
   Genes: ADK2 [YER170W]

6. AMP nucleosidase, EC 3.2.2.4
   AMP + H2O -> Adenine + Alpha-D-Ribose 5-phosphate  (cytosol)
   Genes: YBR284W or YJL070C or AMD1 [YML035C]

7. Adenine deaminase, EC 3.5.4.2
   Adenine + H2O + H+ -> Hypoxanthine + Ammonium  (cytosol)
   Genes: AAH1 [YNL141W]

8. Hypoxanthine phosphoribosyltransferase (Hypoxanthine), EC 2.4.2.8
   Hypoxanthine + 5-Phospho-alpha-D-ribose 1-diphosphate -> IMP + Diphosphate  (cytosol)
   Genes: HPT1 [YDR399W]

9. 5'-nucleotidase (IMP), EC 3.1.3.5, 3.1.3.99
   H2O + IMP -> Inosine + Phosphate  (cytosol)

10. Insosine kinase, EC 2.7.1.73
   ATP + Inosine -> ADP + H+ + IMP  (cytosol)

11. Purine-nucleoside phosphorylase (Inosine), EC 2.4.2.15, 2.4.2.1
   Inosine + Phosphate <-> Hypoxanthine + Alpha-D-Ribose 1-phosphate  (cytosol)
   Genes: PNP1 [YLR209C]

12. Purine-nucleoside phosphorylase (Deoxyinosine), EC 2.4.2.1, 2.4.2.4
   Deoxyinosine + Phosphate <-> 2-Deoxy-D-ribose 1-phosphate + Hypoxanthine  (cytosol)
   Genes: PNP1 [YLR209C]

13. Purine-nucleoside phosphorylase (Deoxyadenosine), EC 2.4.2.1
   Deoxyadenosine + Phosphate <-> 2-Deoxy-D-ribose 1-phosphate + Adenine  (cytosol)
   Genes: PNP1 [YLR209C]

14. Purine-nucleoside phosphorylase (Deoxyguanosine), EC 2.4.2.1, 2.4.2.4
   Deoxyguanosine + Phosphate <-> 2-Deoxy-D-ribose 1-phosphate + Guanine  (cytosol)
   Genes: PNP1 [YLR209C]

15. Guanine phosphoribosyltransferase, EC 2.4.2.8, 2.4.2.7, 2.4.2.22
   Guanine + 5-Phospho-alpha-D-ribose 1-diphosphate -> GMP + Diphosphate  (cytosol)
   Genes: HPT1 [YDR399W]

16. 5'-nucleotidase (GMP), EC 3.1.3.5
   GMP + H2O -> Guanosine + Phosphate  (cytosol)

17. Ribosylpyrimidine nucleosidase, EC 3.2.2.8, 3.2.2.1
   Guanosine + H2O -> Guanine + D-Ribose  (cytosol)
   Genes: URH1 [YDR400W]

18. Purine-nucleoside phosphorylase (Guanosine), EC 2.4.2.15, 2.4.2.1
   Guanosine + Phosphate <-> Guanine + Alpha-D-Ribose 1-phosphate  (cytosol)
   Genes: PNP1 [YLR209C]

19. Purine-nucleoside phosphorylase (Adenosine), EC 2.4.2.1
   Adenosine + Phosphate <-> Adenine + Alpha-D-Ribose 1-phosphate  (cytosol)
   Genes: PNP1 [YLR209C]

20. Adenine phosphoribosyltransferase, EC 2.4.2.8, 2.4.2.7
   Adenine + 5-Phospho-alpha-D-ribose 1-diphosphate -> AMP + Diphosphate  (cytosol)
   Genes: APT1 [YML022W] or APT2 [YDR441C]

21. Purine-nucleoside phosphorylase (Xanthosine), EC 2.4.2.1, 2.4.2.-
   Phosphate + Xanthosine <-> Alpha-D-Ribose 1-phosphate + Xanthine  (cytosol)
   Genes: PNP1 [YLR209C]

22. Pyrimidine-nucleoside phosphorylase (uracil), EC 2.4.2.3, 2.4.2.2
   Phosphate + Uridine <-> Alpha-D-Ribose 1-phosphate + Uracil  (cytosol)

23. Xanthine phosphoribosyltransferase, EC 2.4.2.8, 2.4.2.22
   5-Phospho-alpha-D-ribose 1-diphosphate + Xanthine -> Diphosphate + Xanthosine 5'-phosphate  (cytosol)
   Genes: XPT1 [YJR133W]

24. 5'-nucleotidase (XMP), EC 3.1.3.5
   H2O + Xanthosine 5'-phosphate -> Phosphate + Xanthosine  (cytosol)

25. Guanosine kinase, EC 2.7.1.73
   ATP + Guanosine -> ADP + GMP + H+  (cytosol)

26. 5'-nucleotidase (dUMP), EC 3.1.3.5, 3.1.3.89
   DUMP + H2O -> Deoxyuridine + Phosphate  (cytosol)

27. 5'-nucleotidase (UMP), EC 3.1.3.5
   H2O + UMP -> Phosphate + Uridine  (cytosol)

28. 5'-nucleotidase (dCMP), EC 3.1.3.5, 3.1.3.89
   DCMP + H2O -> Deoxycytidine + Phosphate  (cytosol)

29. Deoxycytidine deaminase, EC 3.5.4.5
   Deoxycytidine + H2O + H+ -> Deoxyuridine + Ammonium  (cytosol)
   Genes: CDD1 [YLR245C]

30. 5'-nucleotidase (CMP), EC 3.1.3.5, 3.1.3.91
   CMP + H2O -> Cytidine + Phosphate  (cytosol)

31. Cytidine kinase (GTP), EC 2.7.1.48, 2.7.1.213
   Cytidine + GTP -> CMP + GDP + H+  (cytosol)
   Genes: URK1 [YNR012W]

32. 5'-nucleotidase (dTMP), EC 3.1.3.35, 3.1.3.89, 3.1.3.5
   DTMP + H2O -> Phosphate + Thymidine  (cytosol)

33. 5'-nucleotidase (dAMP), EC 3.1.3.5, 3.1.3.89
   DAMP + H2O -> Deoxyadenosine + Phosphate  (cytosol)

34. Deoxyadenosine deaminase, EC 3.5.4.4
   Deoxyadenosine + H2O + H+ -> Deoxyinosine + Ammonium  (cytosol)
   Genes: AAH1 [YNL141W]

35. 5'-nucleotidase (AMP), EC 3.1.3.5
   AMP + H2O -> Adenosine + Phosphate  (cytosol)

36. Adenosine deaminase, EC 3.5.4.4
   Adenosine + H2O + H+ -> Inosine + Ammonium  (cytosol)
   Genes: AAH1 [YNL141W]

37. Adenosine kinase, EC 2.7.1.74, 2.7.1.20
   Adenosine + ATP -> ADP + AMP + H+  (cytosol)
   Genes: ADO1 [YJR105W]

38. Adenosine hydrolase, EC 3.2.2.8, 3.2.2.7, 3.2.2.1
   Adenosine + H2O -> Adenine + D-Ribose  (cytosol)
   Genes: URH1 [YDR400W]

39. Nucleoside-triphosphatase (GTP), EC 3.6.1.5, 3.6.5.5, 3.6.1.15, 3.6.5.3, 3.6.5.1, 3.6.5.2, 3.6.5.6, 3.6.5.4
   GTP + H2O -> GDP + H+ + Phosphate  (cytosol)

40. CMP nucleosidase, EC 3.2.2.10
   CMP + H2O -> Cytosine + Alpha-D-Ribose 5-phosphate  (cytosol)

41. Cytidylate kinase (CMP), EC 2.7.4.25, 2.7.4.14
   ATP + CMP <-> ADP + CDP  (cytosol)

42. Nucleoside-diphosphate kinase (ATP:CDP), EC 2.7.4.6
   ATP + CDP <-> ADP + CTP  (cytosol)
   Genes: YNK1 [YKL067W]

43. Ribonucleoside triphosphate reductase  CTP, EC 1.17.4.2
   CTP + Reduced thioredoxin -> DCTP + H2O + Oxidized thioredoxin  (cytosol)

44. DCTP deaminase, EC 3.5.4.13
   DCTP + H2O + H+ -> DUTP + Ammonium  (cytosol)
   Genes: DCD1 [YHR144C]

45. Nucleoside-diphosphate kinase (ATP:dUDP), EC 2.7.4.6
   ATP + DUDP <-> ADP + DUTP  (cytosol)
   Genes: YNK1 [YKL067W]

46. Nucleoside-diphosphate kinase (ATP:dCDP), EC 2.7.4.6
   ATP + DCDP <-> ADP + DCTP  (cytosol)
   Genes: YNK1 [YKL067W]

47. Ribonucleoside-diphosphate reductase (CDP), EC 1.17.4.1
   CDP + Reduced thioredoxin -> DCDP + H2O + Oxidized thioredoxin  (cytosol)
   Genes: RNR1 [YER070W] and RNR2 [YJL026W]

48. Cytidylate kinase (dCMP), EC 2.7.4.13, 2.7.4.14, 2.7.4.25
   ATP + DCMP <-> ADP + DCDP  (cytosol)

49. Deoxyadenylate kinase, EC 2.7.4.11, 2.7.4.13, 2.7.4.3
   ATP + DAMP <-> ADP + DADP  (cytosol)

50. Nucleoside-diphosphate kinase (ATP:dADP), EC 2.7.4.6
   ATP + DADP <-> ADP + DATP  (cytosol)
   Genes: YNK1 [YKL067W]

51. DTMP kinase, EC 2.7.4.13, 2.7.4.12, 2.7.4.9
   ATP + DTMP <-> ADP + DTDP  (cytosol)
   Genes: CDC8 [YJR057W]

52. Nucleoside-diphosphate kinase (ATP:dTDP), EC 2.7.4.6
   ATP + DTDP <-> ADP + DTTP  (cytosol)
   Genes: YNK1 [YKL067W]

53. Nucleoside diphosphatase  GDP, EC 3.6.1.6, 3.6.1.5, 3.6.1.42
   GDP + H2O -> GMP + H+ + Phosphate  (cytosol)

54. Nucleoside diphosphatase  GDP   Golgi, EC 3.6.1.6, 3.6.1.5, 3.6.1.42
   GDP + H2O -> GMP + H+ + Phosphate  (golgi apparatus)
   Genes: GDA1 [YEL042W]

55. Nucleoside-diphosphate kinase (ATP:GDP), EC 2.7.4.6
   ATP + GDP <-> ADP + GTP  (cytosol)
   Genes: YNK1 [YKL067W]

56. Nucleoside-diphosphate kinase (ATP:UDP), EC 2.7.4.6
   ATP + UDP <-> ADP + UTP  (cytosol)
   Genes: YNK1 [YKL067W]

57. Ribonucleoside triphosphate reductase  UTP, EC 1.17.4.2
   Reduced thioredoxin + UTP -> DUTP + H2O + Oxidized thioredoxin  (cytosol)

58. Ribonucleoside-diphosphate reductase (ADP), EC 1.17.4.1
   ADP + Reduced thioredoxin -> DADP + H2O + Oxidized thioredoxin  (cytosol)
   Genes: (RNR3 [YIL066C] and RNR2 [YJL026W]) or (RNR1 [YER070W] and RNR2 [YJL026W])

59. Ribonucleoside diphosphate reductase  nuclear, EC 1.17.4.1
   ADP + Reduced thioredoxin -> DADP + H2O + Oxidized thioredoxin  (nucleus)
   Genes: (RNR1 [YER070W] and RNR4 [YGR180C]) or (RNR4 [YGR180C] and RNR3 [YIL066C])

60. Ribonucleoside-diphosphate reductase (GDP), EC 1.17.4.1
   GDP + Reduced thioredoxin -> DGDP + H2O + Oxidized thioredoxin  (cytosol)
   Genes: RNR1 [YER070W] and RNR2 [YJL026W]

61. Nucleoside diphosphatase  dGDP, EC 3.1.3.5, 3.6.1.6
   DGDP + H2O -> DGMP + H+ + Phosphate  (cytosol)

62. 5'-nucleotidase (dGMP), EC 3.1.3.5, 3.1.3.89
   DGMP + H2O -> Deoxyguanosine + Phosphate  (cytosol)

63. Nucleoside-diphosphate kinase (ATP:dGDP), EC 2.7.4.6
   ATP + DGDP <-> ADP + DGTP  (cytosol)
   Genes: YNK1 [YKL067W]

64. Nucleoside triphosphatase  dGTP, EC 3.6.1.15
   DGTP + H2O -> DGDP + H+ + Phosphate  (cytosol)

65. Ribonucleoside diphosphate reductase  GDP   nuclear, EC 1.17.4.1
   GDP + Reduced thioredoxin -> DGDP + H2O + Oxidized thioredoxin  (nucleus)
   Genes: RNR1 [YER070W] and RNR4 [YGR180C]

66. Ribonucleoside diphosphate reductase  CDP   nuclear, EC 1.17.4.1
   CDP + Reduced thioredoxin -> DCDP + H2O + Oxidized thioredoxin  (nucleus)
   Genes: RNR1 [YER070W] and RNR4 [YGR180C]

67. Ribonucleoside-diphosphate reductase (UDP), EC 1.17.4.1
   Reduced thioredoxin + UDP -> DUDP + H2O + Oxidized thioredoxin  (cytosol)
   Genes: RNR1 [YER070W] and RNR2 [YJL026W]

68. Uridylate kinase (dUMP), EC 2.7.4.13, 2.7.4.4, 2.7.4.9
   ATP + DUMP <-> ADP + DUDP  (cytosol)
   Genes: URA6 [YKL024C]

69. Ribonucleoside diphosphate reductase  UDP   nuclear, EC 1.17.4.1
   Reduced thioredoxin + UDP -> DUDP + H2O + Oxidized thioredoxin  (nucleus)
   Genes: RNR1 [YER070W] and RNR4 [YGR180C]

70. Uridylate kinase  dUMP   nuclear, EC 2.7.4.13, 2.7.4.4, 2.7.4.9
   ATP + DUMP <-> ADP + DUDP  (nucleus)
   Genes: URA6 [YKL024C]

71. Ribonucleoside triphosphate reductase  ATP, EC 1.17.4.2
   ATP + Reduced thioredoxin -> DATP + H2O + Oxidized thioredoxin  (cytosol)

72. Ribonucleoside triphosphate reductase  GTP, EC 1.17.4.2
   GTP + Reduced thioredoxin -> DGTP + H2O + Oxidized thioredoxin  (cytosol)

73. UMP kinase, EC 2.7.4.4, 2.7.4.22, 2.7.4.14
   ATP + UMP <-> ADP + UDP  (cytosol)
   Genes: URA6 [YKL024C]

74. UMP kinase  nuclear, EC 2.7.4.4, 2.7.4.22, 2.7.4.14
   ATP + UMP <-> ADP + UDP  (nucleus)
   Genes: URA6 [YKL024C]

75. Adentylate kinase (ITP)
   AMP + ITP <-> ADP + IDP  (cytosol)
   Genes: ADK1 [YDR226W]

76. Nucleoside diphosphate kinase  ATPIDP, EC 2.7.4.6
   ATP + IDP <-> ADP + ITP  (cytosol)
   Genes: YNK1 [YKL067W]

Subsystem: Nucleotide Salvage Pathway